MNXR164200: reaction in the MetaNetX namespace

Reaction: a 1H-pyrrole-2-carbonyl-[Bmp1 prolyl-carrier protein] + FADH2 + 3 H(+) + O2 + bromide = FAD + O-[S-(5-bromopyrrole-2-carbonyl)pantetheine-4'-phosphoryl]serine residue + 2 H2O
Mass and charge balanced.
Compounds:
- a 1H-pyrrole-2-carbonyl-[Bmp1 prolyl-carrier protein] (MNXM1089682; metacycM:Bmp1-pyrrole-2-carboxylate), C19H28N4O9PS*2, charge -1, SMILES [*]N[C@@H](COP(=O)([O-])OCC(C)(C)[C@@H](O)C(=O)NCCC(=O)NCCSC(=O)C1=CC=CN1)C([*])=O
- FADH2 (MNXM1105762; chebi:58307), C27H33N9O15P2, charge -2, SMILES CC1=CC2=C(C=C1C)N(C[C@H](O)[C@H](O)[C@H](O)COP(=O)([O-])OP(=O)([O-])OC[C@H]1O[C@@H](N3C=NC4=C3N=CN=C4N)[C@H](O)[C@@H]1O)C1=C(N2)C(=O)NC(=O)N1
- H(+) (MNXM1; mnx:PROTON), H, charge 1, SMILES [H+]
- O2 (MNXM735438; chebi:15379), O2, charge 0, SMILES O=O
- bromide (MNXM740736; chebi:15858), Br, charge -1, SMILES [Br-]
- FAD (MNXM1364149; chebi:57692), C27H33N9O15P2, charge 0, SMILES CC1=CC2=C(C=C1C)N(C[C@H](O)[C@H](O)[C@H](O)COP(=O)(O)OP(=O)(O)OC[C@H]1O[C@@H](N3C=NC4=C3N=CN=C4N)[C@H](O)[C@@H]1O)C1=NC(=O)NC(=O)C1=N2
- O-[S-(5-bromopyrrole-2-carbonyl)pantetheine-4'-phosphoryl]serine residue (MNXM742352; chebi:140454), C19H27BrN4O9PS*2, charge -1, SMILES [*]N[C@@H](COP(=O)([O-])OCC(C)(C)[C@@H](O)C(=O)NCCC(=O)NCCSC(=O)C1=CC=C(Br)N1)C([*])=O
- H2O (WATER; mnx:WATER), H2O, charge 0, SMILES [H]O[H]

The same reaction in each source database:
- MetaCyc RXN-19094: a 1H-pyrrole-2-carbonyl-[Bmp1 prolyl-carrier protein] + bromide + dioxygen + FADH2 => a 5-bromo-1H-pyrrole-2-carbonyl-[Bmp1 prolyl-carrier protein] + 2 H2O + FAD
